Compound: Arsenic acid
KEGG compound C01478
Also called: Orthoarsenic acid

Properties
  Formula: H3AsO4
  Exact mass: 141.9247
  Mol weight: 141.94

Cross-references
  CAS: 7778-39-4
  PubChem: 4650
  ChEBI: 18231
  PDB-CCD: ART[PDBj]
  J-GLOBAL: J3.112G
